NanR regulon
Corynebacterium kroppenstedtii DSM 44385, RegPrecise 3

Biological process: Sialic acid utilization
Effector: N-acetylneuraminic acid
Regulator family: GntR/Others
Regulator locus tag: ckrop_1863
Regulog: NanR - Corynebacteriaceae
Regulator type: Transcription factor
Size: 7 genes in 4 operons
Method: comparative genomics reconstruction; positions are relative to the first gene's start codon

Regulated operons:
- nanK-nanE. Site: ATAGGTTGTAAGACGTCTGAC at -72 (score 5.6). Genes: nanK (ckrop_1865): N-acetylmannosamine kinase (EC 2.7.1.60); nanE (ckrop_1864): N-acetylmannosamine-6-phosphate 2-epimerase (EC 5.1.3.9).
- nagA-nagB. Site: CATGGACGTCAGACGTCTTAC at -127 (score 5.5). Genes: nagA (ckrop_1866): N-acetylglucosamine-6-phosphate deacetylase (EC 3.5.1.25); nagB (ckrop_1869): Glucosamine-6-phosphate deaminase (EC 3.5.99.6).
- nanI. Sites: ATCAGACATCAGACATCTGAC at -156 (score 6.1); ATCAGACATCTGACATGTGGT at -149 (score 5.6). Genes: nanI (ckrop_1872): exo-alpha-sialidase.
- nanT-cheA. Sites: ACCACATGTCAGATGTCTGAT at -99 (score 5.5); GTCAGATGTCTGATGTCTGAT at -92 (score 6). Genes: nanT (ckrop_1873): Sialic acid transporter; cheA (ckrop_1874): Putative chemotaxis protein, resembles cheA.
